Reaction: ps_BS (MNXM1108037) [side 1] = ps_BS (MNXM1108037) [side 2]
Mass and charge balanced. Transport between compartments.
Compounds:
- ps_BS (MNXM1108037; seedM:cpd11455), C8H11NO10P*2, charge -1, SMILES [*]C(=O)OCC(COP(=O)([O-])OC[C@H]([NH3+])C(=O)[O-])OC([*])=O

The same reaction in each source database:
- ModelSEED: ps_BS [inside] = ps_BS [outside]

Names: phosphatidylserine Golgi transport, yeast-specific; PStg_SC; phosphatidylserine transport, yeast-specific; phosphatidylserine mitochondrial  transport, yeast-specific; PStm_SC; phosphatidylserine vacuolar transport, yeast-specific; PStv_SC

Source identifiers: ModelSEED rxn09703, ModelSEED rxn09718, ModelSEED rxn09871
MetaNetX MNXR192025
